DLK1: pathway-derived functional interactions
Reactome functional interaction network. Organism: Homo sapiens.

- DLK1 is acted on by [expression control] CEBPB, FOXA1, FOXA2, GABPA, GATA2, HEY1, HNF4A, JUNB, SPI1, TAL1, YY1, ZBTB7A.
- DLK1 is functionally linked, without direction, to [same complex, shared input] NOTCH1.